SynGO synapse annotation of Slc6a1
Organism: Rattus norvegicus
Type: Gene Ontology causal activity model
Rationale: Immunogold localization of GAT1 and GAT3 in presynaptic terminals. Heterogeneous distribution of GATs at cortical symmetric synapses (layer II/III of the first somatic sensory cortex) (fig. 1).. Experimental description: "Post-embedding was performed by osmium-free embedding method (Phend etal.,1995) as described (Melone et al.,2013) on sections from four rat brains". Figure 1 legend
Gene products: Slc6a1

Annotated activities:
1. activity of Slc6a1 [electron microscopy, immunodetection assay: PMID 25120439]
   occurs in: presynaptic membrane (part of GABA-ergic synapse (part of cerebral cortex)) [PMID 25120439]